# Mannan-binding lectin serine protease 1 (MASP1, UniProt P48740)

Organism: Homo sapiens
Cofactors: Calcium
EC: 3.4.21.-

## Regulation
Mannan-binding lectin serine protease 1 activates (+) MBL2,MASP1,MASP2 complex

## Function
Functions in the lectin pathway of complement, which performs a key role in innate immunity by recognizing pathogens through patterns of sugar moieties and neutralizing them. The lectin pathway is triggered upon binding of mannan-binding lectin (MBL) and ficolins to sugar moieties which leads to activation of the associated proteases MASP1 and MASP2. Functions as an endopeptidase and may activate MASP2 or C2 or directly activate C3 the key component of complement reaction. Isoform 2 may have an inhibitory effect on the activation of the lectin pathway of complement or may cleave IGFBP5. Also plays a role in development (PubMed:21258343).